SCOC-AS1 (Homo sapiens): relations recorded in Comparative Toxicogenomics Database
Pathway Commons computed the links between genes from records about chemicals. Many just mean that two genes share a chemical or a treatment in the cited papers.

SCOC-AS1 has its expression controlled by NOG [PMID 27188386].
SCOC-AS1 is affected by 4,4'-sulfonyldiphenol [PMID 30616060]; S-(1,2-dichlorovinyl)-L-cysteine [PMID 35811015]; dorsomorphin [PMID 27188386]; phenylmercury acetate [PMID 27188386]; valproic acid [PMID 27188386].